Type: protein
Organism: Homo sapiens

Targets:
- [this protein] up-regulates the activity of IKBKE by binding. PMID 25636800
- [this protein] up-regulates the activity of IRF3 by binding. PMID 25636800
- [this protein] up-regulates the activity of STING1 by binding. PMID 24622840
- [this protein] up-regulates the activity of TBK1 by binding. PMID 25636800
- [this protein] up-regulates CASP8 by relocalization. PMID 16406812
- [this protein] increases the expression of IFNB1 by transcriptional regulation (indirect). PMID 22588174

Regulator: MAVS
Identifier: Q7Z434
Protein name: Mitochondrial antiviral-signaling protein